Possible Mus musculus genes, matched automatically to the figure's text: Cgas, Tbk1, Irf3

Caption: Activation and regulation of the cGAS-cGAMP-STING pathway in cells. The cGAS is activated by viral and bacterial DNA as well as mtDNA and phagocytosed DNA aberrantly localized in the cytosol. Activated cGAS uses ATP and GTP as substrates to catalyze the formation of the second messenger, cGAMP, which binds to STING localized on the ER membrane. The binding of cGAMP to STING promotes STING translocation to the Golgi apparatus. During the translocation, STING recruits and activates TBK1, which in turn catalyzes the phosphorylation and nuclear translocation of IRF3, and to a lesser extent NF-κB, which can also be activated by IKK, leading to increased synthesis of IFN and other inflammatory genes.
Paper: The cGAS-cGAMP-STING Pathway: A Molecular Link Between Immunity and Metabolism. Juli Bai, et al. Diabetes. 2019 Jun;68(6):1099-1108. PMC6610018, F1
Pathway figure: Activation and regulation of the cGAS-cGAMP-STING pathway in cells
